Microbial cells synthesize trehalose under stress
The diversity and commonalities of the radiation-resistance mechanisms of Deinococcus and its up-to-date applications. Mengmeng Jin, et al. AMB Express. 2019;9:138. PMC6722170, Fig. 2

Microbial cells synthesize trehalose under stress. There are five pathways for trehalose synthesis, TPS/TPP, TreY/TreZ, TreS, TreP, and TreT pathway. Deinococcus contain the TreY/TreZ and TreS pathways (Jiang et al. ; Filipkowski et al. ; Panek et al. ; Xu et al. ; Wang et al. )

Possible Homo sapiens genes, matched automatically to the figure's text: TREH, WDTC1
